One subsystem of iECD_1391, a genome-scale metabolic model of Escherichia coli BL21(DE3): 1 reaction and 2 genes.

- 2,4-Dihydroxyhept-2-enedioate -> Pyruvate + Succinic semialdehyde in the cytosol. 2,4-dihydroxyhept-2-ene-1,7-dioic acid aldolase (EC 4.1.2.52), encoded by hpaI and yfaU.

Subsystem: Alternate Carbon metabolism